WNT10B
Type: protein
Organism: Homo sapiens
Identifier: O00744
Protein name: Protein Wnt-10b

Curated causal relations that act on it:
1. SOSTDC1 (Sclerostin domain-containing protein 1) down-regulates the activity of WNT10B (indirect).
  Evidence (PMID 22829579; Mus musculus): Our laboratory identified an almost twofold upregulation of sclerostin domain-containing 1 (Sostdc1; also referred to as WISE, USAG-1, ectodin), a dual Bmp/Wnt inhibitor, in postnatal day (P)1 pancreata from transgenic mice misexpressing hepatocyte nuclear factor (Hnf)6 in islet endocrine cells.